EC 1.1.1.107: pyridoxal 4-dehydrogenase (BRENDA)
Reaction: pyridoxal + NAD+ = 4-Pyridoxolactone + NADH + H+
Class: Oxidoreductases > Acting on the CH-OH group of donors > With NAD+ or NADP+ as acceptor
Synonyms: PLDH, pyridoxal dehydrogenase
KEGG pathways: Fructose and mannose metabolism; Microbial metabolism in diverse environments; Vitamin B6 metabolism
MetaCyc pathways: vitamin B6 degradation I

Protein in Mesorhizobium loti: MAFF303099 [Yokochi 2006]; pldh-t (Q988B7) [Chu 2010]; studied in [Chu 2011]
Natural substrates and products in Mesorhizobium loti: pyridoxal + NAD+ -> 4-pyridoxolactone + NADH + H+ (PLDH is essential for assimilation of vitamin B6 compounds and is the second step enzyme in the degradation pathway for pyridoxine) [Yokochi 2006]; pyridoxal + NAD+ => 4-pyridoxolactone + NADH + H+ (PLDH is essential for the assimilation of vitamin B6 compounds and the second step enzyme in their degradation pathway) [Yokochi 2006]; pyridoxal + NAD+ => 4-pyridoxolactone + NADH + H+ [Chu 2011]
Substrates and products in Mesorhizobium loti: the enzyme shows less than 0.01% of the activity of pyridoxal toward pyridoxal 5'-phosphate (0.5 mM), pyridoxine (0.8 mM), and pyridoxamine, pyridoxamine 5'-phosphate, 4-phthalaldehyde, 2-nitrobenzaldehyde, 3-nitrobenzaldehyde, 4-nitrobenzaldehyde, pyridine, formaldehyde, and 2-carboxybenzaldehyde (1.0 mM each). The enzyme shows less than 0.01% of the activity of pyridoxal toward DL-glyceraldehyde, D-xylose, L-xylose, D-ribose, D-glucose, D-arabinose, L-arabinose, L-fucose, and D-galactose (250 mM each) [Yokochi 2006]; pyridoxal + NAD+ => 4-pyridoxolactone + NADH + H+ (very low activity toward NADP+. 0.16% of the maximal activity obtained with NAD+ is observed when 5.0 mM NADP+ is used. The enzyme does not catalyze the reduction of 4-pyridoxolactone with NADH + H+ to pyridoxal even when a 100fold higher concentration of the enzyme is used for the reverse reaction) [Yokochi 2006]; pyridoxal + NAD+ -> 4-pyridoxolactone + NADH + H+ [Chu 2010]; pyridoxal + NAD+ => 4-pyridoxolactone + NADH + H+ (via pyridoxal hemiacetal) [Chu 2011]
Cofactors in Mesorhizobium loti: NAD+ [Yokochi 2006, Chu 2010, Chu 2011]
KM in Mesorhizobium loti: 0.091 mM for pyridoxal (pH 9.2, 30°C) [Yokochi 2006]; 0.091 mM for pyridoxal (30°C, pH 9.2) [Yokochi 2006]; 0.28 mM for NAD+ (pH 9.2, 30°C) [Yokochi 2006]; 0.28 mM for NAD+ (30°C, pH 9.2) [Yokochi 2006]
kcat in Mesorhizobium loti: 136 s-1 for NAD+ (pH 9.2, 30°C) [Yokochi 2006]; 136 s-1 for NAD+ (30°C, pH 9.2) [Yokochi 2006]; 149 s-1 for pyridoxal (pH 9.2, 30°C) [Yokochi 2006]; 149 s-1 for pyridoxal (30°C, pH 9.2) [Yokochi 2006]
Specific activity in Mesorhizobium loti: 88 µmol/min/mg [Yokochi 2006]; 103.9 µmol/min/mg (selenomethionine-substituted enzyme, 30°C, pH 9.2) [Chu 2010]
Function in Mesorhizobium loti: evolution (the enzyme belongs to the short-chain dehydrogenase/reductase enzyme family) [Chu 2011]; structure analysis, homology modeling using the crystal structure of (S)-1-phenylethanol dehydrogenase, PDB ID 2EW8, molecular replacement, overview [Chu 2011]; physiological function (the enzyme is involved in the degradation pathway I of pyridoxine, a vitamin B6 compound) [Chu 2011]
Subunits in Mesorhizobium loti: tetramer (4 * 26000, SDS-PAGE) [Yokochi 2006]; tetramer (4 * 26000) [Yokochi 2006]; tetramer (4 * 25531, calculated from sequence) [Yokochi 2006]; x * 26000, SDS-PAGE [Chu 2010]
Molecular weight in Mesorhizobium loti: 25531 Da (4 * 25531, calculated from sequence) [Yokochi 2006]; 26000 Da (4 * 26000, SDS-PAGE) [Yokochi 2006]; 26000 Da (4 * 26000) [Yokochi 2006]; 97000 Da (gel filtration) [Yokochi 2006]; 98000 Da (non-denaturing PAGE) [Yokochi 2006]; 26000 Da (x * 26000, SDS-PAGE) [Chu 2010]
pH optimum in Mesorhizobium loti: 9.2 [Yokochi 2006]; 9.2 (50 mM CHES-NaOH buffer) [Yokochi 2006]
pH range in Mesorhizobium loti: 8.6-10 (pH 8.6: 66% of maximal activity, pH 10.0: 57% of maximal activity, 50 mM CHES-NaOH buffer) [Yokochi 2006]
Temperature optimum in Mesorhizobium loti: 50 °C [Yokochi 2006]
Temperature range in Mesorhizobium loti: 30-55 °C (30°C: 37% of maximal activity, 55°C: 33% of maximal activity) [Yokochi 2006]
Thermal stability in Mesorhizobium loti: 45 °C (10 min, stable below) [Yokochi 2006]; 50 °C (10 min, 76% of original activity) [Yokochi 2006]; 60 °C (10 min, 1.3% of original activity) [Yokochi 2006]
Crystal structure in Mesorhizobium loti: recombinant selenomethionine-substituted enzyme, crystallized by the sitting-drop vapour-diffusion method using PEG 4000 as precipitant, in the presence of 0.45 mM NAD+. The crystals diffract to 2.9 A resolution and belong to the monoclinic space group P21 [Chu 2010]
Cloning in Mesorhizobium loti: expression in Escherichia coli [Yokochi 2006, Chu 2010]; recombinant enzyme expressed in Escherichia coli [Yokochi 2006]; overexpression in Escherichia coli strain BL21(DE3) [Chu 2011]
Purification in Mesorhizobium loti: recombinant [Yokochi 2006]; recombinant protein [Chu 2010]
Names used in Mesorhizobium loti: PLDH [Yokochi 2006, Chu 2010, Chu 2011]

Protein in Microbacterium luteolum: studied in [Yokochi 2004a]; growth on pyridoxine as carbon and nitrogen source [Trongpanich 2002]; pld1 (Q76KC2) [Yokochi 2004b]
Substrates and products in Microbacterium luteolum: no substrate: pyridoxal-5-phosphate, pyridoxamine, pyridoxine, 2-nitrobenzaldehyde, 3-nitrobenzaldehyde, 4-nitrobenzaldehyde, o-phthalaldehyde, 5-nitrosalicylaldehyde, 2-carboxybenzaldehyde [Trongpanich 2002]; pyridine-4-aldehyde + NAD+ -> 4-pyridoxolactone + NADH + H+ (0.9% of the activity against pyridoxal) [Trongpanich 2002]; pyridoxal + NAD+ -> 4-pyridoxolactone + NADH + H+ [Trongpanich 2002, Yokochi 2004b]; pyridoxal + NADP+ -> 4-pyridoxolactone + NADPH + H+ [Trongpanich 2002, Yokochi 2004b]; D-arabinose + NAD+ -> ? + NADH [Yokochi 2004b]; D-arabinose + NAD+ -> D-arabinono-1,4-lactone + NADH + H+ [Yokochi 2004b]; L-fucose + NAD+ -> ? + NADH [Yokochi 2004b]; L-fucose + NAD+ -> L-fucono-1,5-lactone + NADH + H+ [Yokochi 2004b]; L-xylose + NAD+ -> ? + NADH [Yokochi 2004b]
Cofactors in Microbacterium luteolum: NAD+ [Trongpanich 2002, Yokochi 2004b]; NADP+ [Trongpanich 2002, Yokochi 2004b]
Inhibitors (-) in Microbacterium luteolum: 8-hydroxyquinoline (1 mM, 78% inhibition) [Trongpanich 2002]; o-phenanthroline (1 mM, 15% inhibition) [Trongpanich 2002]; pyridoxal (substrate inhibition, 90% inhibition at 2 mM) [Trongpanich 2002]
KM in Microbacterium luteolum: 0.133 mM for NAD+ (30°C, pH 8.0) [Trongpanich 2002]; 0.473 mM for pyridoxal (30°C, pH 8.0) [Trongpanich 2002]; 1.41 mM for NADP+ (30°C, pH 8.0) [Trongpanich 2002]; 0.042 mM for NAD+ (cosubstrate L-fucose, pH 8.0, 30°C) [Yokochi 2004b]; 0.05 mM for NAD+ (cosubstrate pyridoxal, pH 8.0, 30°C) [Yokochi 2004b]; 0.41 mM for L-fucose (pH 8.0, 30°C) [Yokochi 2004b]; 0.58 mM for NADP+ (cosubstrate L-fucose, pH 8.0, 30°C) [Yokochi 2004b]; 0.91 mM for D-arabinose (pH 8.0, 30°C) [Yokochi 2004b]; 3.5 mM for L-Xylose (pH 8.0, 30°C) [Yokochi 2004b]; 13 mM for pyridoxal (pH 8.0, 30°C) [Yokochi 2004b]
kcat in Microbacterium luteolum: 59.2 s-1 for pyridoxal (pH 8.0, 30°C) [Yokochi 2004b]; 125 s-1 for L-fucose (pH 8.0, 30°C) [Yokochi 2004b]; 175 s-1 for D-arabinose (pH 8.0, 30°C) [Yokochi 2004b]; 214 s-1 for L-Xylose (pH 8.0, 30°C) [Yokochi 2004b]
Specific activity in Microbacterium luteolum: 635 µmol/min/mg (pH 8.0, 30°C) [Yokochi 2004b]
Subunits in Microbacterium luteolum: dimer (2 * 38000, SDS-PAGE) [Trongpanich 2002, Yokochi 2004b]; N-terminal amino acid analysis [Trongpanich 2002]
Molecular weight in Microbacterium luteolum: 38000 Da (2 * 38000, SDS-PAGE) [Trongpanich 2002, Yokochi 2004b]; 80000 Da (gel filtration) [Trongpanich 2002]; 84000 Da (gel filtration) [Yokochi 2004b]
pH optimum in Microbacterium luteolum: 8-8.5 (sodium phosphate buffer) [Trongpanich 2002]; 8.5 (MOPS buffer) [Trongpanich 2002]; 8 (substrate pyridoxal) [Yokochi 2004b]; 9.5 (substrate L-fucose) [Yokochi 2004b]
Temperature optimum in Microbacterium luteolum: 30 °C [Trongpanich 2002, Yokochi 2004b]
Thermal stability in Microbacterium luteolum: 50 °C (10 min, no residual activity) [Trongpanich 2002]; 40 °C (stable up to) [Yokochi 2004b]; 45 °C (10 min, 75% inactivation) [Yokochi 2004b]
Storage in Microbacterium luteolum: 4°C, 1% 2-mercaptoethanol, 24 h, no loss of activity, 2-mercaptoethanol is essential for stability [Trongpanich 2002]

Protein in Pseudomonas sp.: studied in [Burg 1969]
Natural substrates and products in Pseudomonas sp.: pyridoxal + NAD+ => 4-pyridoxolactone + NADH + H+ [Burg 1969]
Substrates and products in Pseudomonas sp.: 2-demethyl-2-ethylpyridoxal + NAD+ -> ? + NADH [Burg 1969]
Cofactors in Pseudomonas sp.: NAD+ [Burg 1969]
Activators (+) in Pseudomonas sp.: 5-Deoxypyridoxal (stimulation) [Burg 1969]
Inhibitors (-) in Pseudomonas sp.: 2,2'-dipyridyl [Burg 1969]; 4-pyridoxate [Burg 1969]; 4-Pyridoxolactone [Burg 1969]; 8-hydroxyquinoline [Burg 1969]; HgCl2 [Burg 1969]; m-phenanthroline [Burg 1969]; o-phenanthroline [Burg 1969]; p-phenanthroline [Burg 1969]; pyridoxamine [Burg 1969]; pyridoxine [Burg 1969]; Quinoline [Burg 1969]
KM in Pseudomonas sp.: 0.076 mM for pyridoxal [Burg 1969]; 0.29 mM for NAD+ [Burg 1969]
pH optimum in Pseudomonas sp.: 9.3-9.5 [Burg 1969]
pH range in Pseudomonas sp.: 6.1 (not active below) [Burg 1969]
Purification in Pseudomonas sp.: partial [Burg 1969]

Protein in Saccharomyces cerevisiae: studied in [Nishimura 2008]
Natural substrates and products in Saccharomyces cerevisiae: pyridoxal + NAD+ => 4-pyridoxolactone + NADH + H+ (specific conversion of vitamin B6) [Nishimura 2008]
Substrates and products in Saccharomyces cerevisiae: pyridoxal + NAD+ => 4-pyridoxolactone + NADH + H+ (development and evaluation of a method to determine vitamin B6, pyridoxal, involving the enzyme, overview) [Nishimura 2008]
Cofactors in Saccharomyces cerevisiae: NAD+ [Nishimura 2008]
pH optimum in Saccharomyces cerevisiae: inactivation at low pH [Nishimura 2008]; 8 (assay at) [Nishimura 2008]
Temperature optimum in Saccharomyces cerevisiae: 30 °C (assay at) [Nishimura 2008]
Application in Saccharomyces cerevisiae: analysis (the enzyme is useful in determination of vitamin B6 contents, method development, overview) [Nishimura 2008]
Names used in Saccharomyces cerevisiae: PLDH [Nishimura 2008]

Protein in Mesorhizobium loti MAFF303099: MAFF303099 [Yokochi 2006]; pldh-t (Q988B7) [Chu 2010]
Natural substrates and products in Mesorhizobium loti MAFF303099: pyridoxal + NAD+ -> 4-pyridoxolactone + NADH + H+ (PLDH is essential for assimilation of vitamin B6 compounds and is the second step enzyme in the degradation pathway for pyridoxine) [Yokochi 2006]; pyridoxal + NAD+ => 4-pyridoxolactone + NADH + H+ (PLDH is essential for the assimilation of vitamin B6 compounds and the second step enzyme in their degradation pathway) [Yokochi 2006]
Substrates and products in Mesorhizobium loti MAFF303099: the enzyme shows less than 0.01% of the activity of pyridoxal toward pyridoxal 5'-phosphate (0.5 mM), pyridoxine (0.8 mM), and pyridoxamine, pyridoxamine 5'-phosphate, 4-phthalaldehyde, 2-nitrobenzaldehyde, 3-nitrobenzaldehyde, 4-nitrobenzaldehyde, pyridine, formaldehyde, and 2-carboxybenzaldehyde (1.0 mM each). The enzyme shows less than 0.01% of the activity of pyridoxal toward DL-glyceraldehyde, D-xylose, L-xylose, D-ribose, D-glucose, D-arabinose, L-arabinose, L-fucose, and D-galactose (250 mM each) [Yokochi 2006]; pyridoxal + NAD+ => 4-pyridoxolactone + NADH + H+ (very low activity toward NADP+. 0.16% of the maximal activity obtained with NAD+ is observed when 5.0 mM NADP+ is used. The enzyme does not catalyze the reduction of 4-pyridoxolactone with NADH + H+ to pyridoxal even when a 100fold higher concentration of the enzyme is used for the reverse reaction) [Yokochi 2006]; pyridoxal + NAD+ -> 4-pyridoxolactone + NADH + H+ [Chu 2010]

Protein in Escherichia coli: studied in [Tamura 2008]
Substrates and products in Escherichia coli: pyridoxal + NAD+ -> 4-pyridoxolactone + NADH + H+ (cells coexpressing pyridoxal 4-dehydrogenase and alcohol dehydrogenase show a higher conversion rate than those expressing pyridoxal 4-dehydrogenase alone) [Tamura 2008]
Cofactors in Escherichia coli: NAD+ [Tamura 2008]
Specific activity in Escherichia coli: 13.7 µmol/min/mg (Escherichia coli BL21(DE3) cells transformed with pET21a-adh-pld) [Tamura 2008]; 47.6 µmol/min/mg (Escherichia coli BL21(DE3) cells transformed with pET21a-pld) [Tamura 2008]
Cloning in Escherichia coli: expressed from pET21a vector in Escherichia coli BL21(DE3) [Tamura 2008]
Names used in Escherichia coli: PLDH [Tamura 2008]

Protein in Microbacterium luteolum YK-1: pld1 (Q76KC2) [Yokochi 2004b]
Substrates and products in Microbacterium luteolum YK-1: D-arabinose + NAD+ -> ? + NADH [Yokochi 2004b]; L-fucose + NAD+ -> ? + NADH [Yokochi 2004b]; L-xylose + NAD+ -> ? + NADH [Yokochi 2004b]; pyridoxal + NAD+ -> 4-pyridoxolactone + NADH + H+ [Yokochi 2004b]; pyridoxal + NADP+ -> 4-pyridoxolactone + NADPH + H+ [Yokochi 2004b]

Protein in Escherichia coli JM109: studied in [Tamura 2008]
Substrates and products in Escherichia coli JM109: pyridoxal + NAD+ -> 4-pyridoxolactone + NADH + H+ (cells coexpressing pyridoxal 4-dehydrogenase and alcohol dehydrogenase show a higher conversion rate than those expressing pyridoxal 4-dehydrogenase alone) [Tamura 2008]

References:
[Burg 1969] Burg, R.W.; Snell, E.E. The bacterial oxidation of vitamin B6. VI. Pyridoxal dehydrogenase and 4-pyridoxolactonase (1969), J. Biol. Chem., 244, 2585-2589.
[Yokochi 2004a] Yokochi, N.; Yoshikane, Y.; Yagi, T.; Yamasaki, M.; Mikami, B. Crystallization and preliminary X-ray analysis of pyridoxal 4-dehydrogenase, the second enzyme in degradation pathway I of pyridoxine (2004), Acta Crystallogr. Sect. D, 60, 2061-2062.
[Trongpanich 2002] Trongpanich, Y.; Abe, K.; Kaneda, Y.; Morita, T.; Yagi, T. Purification and characterization of pyridoxal 4-dehydrogenase from Aureobacterium luteolum (2002), Biosci. Biotechnol. Biochem., 66, 543-548.
[Yokochi 2004b] Yokochi, N.; Yoshikane, Y.; Trongpanich, Y.; Ohnishi, K.; Yagi, T. Molecular cloning, expression, and properties of an unusual aldo-keto reductase family enzyme, pyridoxal 4-dehydrogenase, that catalyzes irreversible oxidation of pyridoxal (2004), J. Biol. Chem., 279, 37377-37384.
[Yokochi 2006] Yokochi, N.; Nishimura, S.; Yoshikane, Y.; Ohnishi, K.; Yagi, T. Identification of a new tetrameric pyridoxal 4-dehydrogenase as the second enzyme in the degradation pathway for pyridoxine in a nitrogen-fixing symbiotic bacterium, Mesorhizobium loti (2006), Arch. Biochem. Biophys., 452, 1-8.
[Nishimura 2008] Nishimura, S.; Nagano, S.; A Crai, C.; Yokochi, N.; Yoshikane, Y.; Ge, F.; Yagi, T. Determination of individual vitamin B(6) compounds based on enzymatic conversion to 4-pyridoxolactone (2008), J. Nutr. Sci. Vitaminol., 54, 18-24.
[Tamura 2008] Tamura, A.; Yoshikane, Y.; Yokochi, N.; Yagi, T. Synthesis of 4-pyridoxolactone from pyridoxine using a combination of transformed Escherichia coli cells (2008), J. Biosci. Bioeng., 106, 460-465.
[Chu 2010] Chu, H.N.; Kobayashi, J.; Yoshikane, Y.; Mikami, B.; Yagi, T. Crystallization and preliminary X-ray analysis of SDR-type pyridoxal dehydrogenase from Mesorhizobium loti (2010), Acta Crystallogr. Sect. F, 66, 718-720.
[Chu 2011] Chu, H.N.; Kobayashi, J.; Mikami, B.; Yagi, T. The crystal structure of SDR-type pyridoxal 4-dehydrogenase of Mesorhizobium loti (2011), Biosci. Biotechnol. Biochem., 75, 388-390.